MNXR183836: steroid 17alpha-monooxygenase

Reaction: Reduced flavin + pregnenolone + O2 = Flavin + 17alpha-hydroxypregnenolone + H2O
Not balanced or not checked.
Compounds:
- Reduced flavin (MNXM728242; seedM:cpd21035), C12H11N4O2*, charge 0, SMILES [*]N1C2=CC(C)=C(C)C=C2NC2C(=O)NC(=O)N=C21
- pregnenolone (MNXM735193; chebi:16581), C21H32O2, charge 0, SMILES CC(=O)[C@H]1CC[C@H]2[C@@H]3CC=C4C[C@@H](O)CC[C@]4(C)[C@H]3CC[C@]12C
- O2 (MNXM735438; chebi:15379), O2, charge 0, SMILES O=O
- Flavin (MNXM729101; seedM:cpd11630), C12H9N4O2*, charge 0, SMILES [*]N1C2=CC(C)=C(C)C=C2N=C2C(=O)NC(=O)N=C21
- 17alpha-hydroxypregnenolone (MNXM730460; chebi:28750), C21H32O3, charge 0, SMILES CC(=O)[C@@]1(O)CC[C@H]2[C@@H]3CC=C4C[C@@H](O)CC[C@]4(C)[C@H]3CC[C@@]21C
- H2O (WATER; mnx:WATER), H2O, charge 0, SMILES [H]O[H]
EC numbers: 1.14.14.19 (steroid 17alpha-monooxygenase)

The same reaction in each source database:
- ModelSEED rxn41065: O2 + Pregnenolone + Reduced flavin = H2O + H+ + 17alpha-Hydroxypregnenolone + Flavin
